Caption: Metabolic pathway alterations in HIV/TB coinfection and the impact of art. This figure illustrates the shifts in metabolite levels associated with HIV/TB coinfection, represented in purple. Changes are denoted as increased (↑) or decreased (↓) in untreated cases (red) compared to those receiving art (blue). Abbreviations: PPP pathway: pentose phosphate pathway; P: phosphate; Na: sodium; K: potassium; CVD: cardiovascular disease; HIV: human immunodeficiency virus; TB: tuberculosis; α: alpha; FAS: fatty acid synthase; CoA: coenzyme A; FA: fatty acid; SCFA: short-chain fatty acid; ROS: reactive oxygen species; CO2: carbon dioxide; NAD+: nicotinamide adenine dinucleotide; NADH: nicotinamide adenine dinucleotide hydrogen; ADP: adenosine diphosphate; ATP: adenosine triphosphate; FAD: flavin adenine dinucleotide; FADH2: flavin adenine dinucleotide; DNA: deoxyribonucleic acid; Mtb: mycobacterium tuberculosis [created with BioRender.com]
Paper: Characterising the urinary metabolome in HIV/TB coinfection and the impact of antiretroviral treatment. Bianca Allen, et al. BMC Infect Dis. 2026;26(NA). PMC13214072, F3
Pathway figure: Metabolic pathway alterations in HIV/TB coinfection and the impact of art
